Pathway: glycogen biosynthesis
Organism: Saccharophagus degradans (strain 2-40 / ATCC 43961 / DSM 17024)

Class: Glycan biosynthesis

Member: 1,4-alpha-glucan branching enzyme GlgB, gene glgB (Sde_0987), UniProt Q21M30, EC 2.4.1.18
  Transfers a segment of a (1->4)-alpha-D-glucan chain to a primary hydroxy group in a similar glucan chain.
  Evidence for the pathway: by sequence model
Member: Glucose-1-phosphate adenylyltransferase, gene glgC (Sde_0990), UniProt Q21M27, EC 2.7.7.27
  alpha-D-glucose 1-phosphate + ATP + H(+) = ADP-alpha-D-glucose + diphosphate [RHEA:12120]
  Evidence for the pathway: by sequence model
